# Collagen type III trimer
Organism: Mus musculus
Complex Portal accession: CPX-2958
Also called: Type III collagen
Assembly: Homotrimer.

Occurs in most soft connective tissues. Bonded to type I collagen (CPX-2956) by covalent lysine-derived cross-links.

Properties: Triple-helices consisting of about 1000 amino acids per chain forming a coiled coil structure. Each polypeptide forms a left-handed helix in which every third residue, glycine, comes into the center of the superhelix. Propeptides (telopeptides) at both ends of the molecular precursor undergo highly complex fibrillogenesis.

Gene Ontology: collagen fibril organization (GO:0030199); collagen type III trimer (GO:0005586); extracellular matrix structural constituent (GO:0005201)

Components:
Col3a1 (Collagen alpha-1(III) chain, UniProt P08121), 3 copies

Evidence: biological system reconstruction evidence based on orthology evidence used in manual assertion (ECO:0005544)
References: PMID 1916105, PMID 17876790